SPAG6
Type: protein
Organism: Homo sapiens
Identifier: O75602
Protein name: Sperm-associated antigen 6

Curated causal relations that act on it:
FOXJ1 (Forkhead box protein J1) increases the expression of SPAG6 by transcriptional regulation.
  Evidence (PMID 23822649; Homo sapiens, basal cell): FOXJ1 expression in basal cells induced the expression of a panel of cilia-associated genes, including centrin 2 (CETN2); dynein, axonemal, heavy chain 11 (DNAH11); dynein, axonemal, intermediate chain 1 (DNAI1); dynein, axonemal, light intermediate chain 1 (DNALI1); EF-hand domain, C-terminal, containing 1 (EFHC1); sperm associated antigen 6 (SPAG6); tektin 1 (TEKT1), TEKT2 and tubulin, alpha 1a (TUBA1A; Figure 3C and Additional file 2: Table S1).